MNXR145835: 3-Oxo-glutaryl-[ACP] methyl ester dehydratase

Reaction: Enoylglutaryl-[acyl-carrier protein] methyl ester (MNXM727020) + H2O (WATER) = 3-Hydroxyglutaryl-[acyl-carrier protein] methyl ester (MNXM741743)
Not balanced or not checked.
Compounds:
- Enoylglutaryl-[acyl-carrier protein] methyl ester (MNXM727020; biggM:egmeACP)
- H2O (WATER; mnx:WATER), H2O, charge 0, SMILES [H]O[H]
- 3-Hydroxyglutaryl-[acyl-carrier protein] methyl ester (MNXM741743; biggM:hgmeACP)
EC numbers: 4.2.1.59 (3-hydroxyacyl-[acyl-carrier-protein] dehydratase)

The same reaction in each source database:
- BiGG OGMEACPD (3-Oxo-glutaryl-[ACP] methyl ester dehydratase): Enoylglutaryl-[acyl-carrier protein] methyl ester + H2O H2O = 3-Hydroxyglutaryl-[acyl-carrier protein] methyl ester
